AMP biosynthesis via salvage pathway in Synechococcus sp. (strain RCC307)

Class: Purine metabolism

Sub-pathway: AMP from ADP
Step 1 of 1: Adenylate kinase, gene adk (SynRCC307_2135), UniProt A5GVX9, EC 2.7.4.3
  AMP + ATP = 2 ADP [RHEA:12973]
  Location: Cytoplasm
  Evidence for the pathway: by sequence model

Sub-pathway: AMP from adenine
Step 1 of 1: Adenine phosphoribosyltransferase, gene apt (SynRCC307_0966), UniProt A5GSL0, EC 2.4.2.7
  AMP + diphosphate = 5-phospho-alpha-D-ribose 1-diphosphate + adenine [RHEA:16609]
  Location: Cytoplasm
  Function: Catalyzes a salvage reaction resulting in the formation of AMP, that is energically less costly than de novo synthesis.
  Evidence for the pathway: by sequence model
